hsa-miR-4433a-5p
Homo sapiens, miRTarBase

Content: experimentally tested microRNA to target interactions; genes are those of the organism named

Weak evidence from HITS-CLIP, PMID 19536157 (4):
- RPL10A (ribosomal protein L10a)
- PGK1 (phosphoglycerate kinase 1)
- NTMT1 (N-terminal Xaa-Pro-Lys N-methyltransferase 1)
- SORBS3 (sorbin and SH3 domain containing 3)

Weak evidence from HITS-CLIP, PMID 23313552 (4):
- ATG9A (autophagy related 9A)
- FLOT2 (flotillin 2)
- GEMIN4 (gem nuclear organelle associated protein 4)
- NAIF1 (nuclear apoptosis inducing factor 1)

Weak evidence from HITS-CLIP, PMID 23824327 (13):
ATF6B, FZD8, IGF1R, IGF2BP1, KCNC3, MYADM, POU5F1B, RABAC1, SHANK2, SLC12A5, SLC66A2, SLC6A17, TNFRSF13C

Weak evidence from HITS-CLIP, PMID 27418678 (3):
CDH12, MNT, MTCL3

Weak evidence from HITS-CLIP, PMID 28735896 (1):
- MAP6D1 (MAP6 domain containing 1)

Weak evidence from PAR-CLIP, PMID 20371350 (12):
- ANP32E (acidic nuclear phosphoprotein 32 family member E)
- GPATCH8 (G-patch domain containing 8)
- KLHL15 (kelch like family member 15)
- MKNK2 (MAPK interacting serine/threonine kinase 2)
- PEDS1 (plasmanylethanolamine desaturase 1)
- PEDS1-UBE2V1 (PEDS1-UBE2V1 readthrough)
- PHAX (phosphorylated adaptor for RNA export)
- RPL37 (ribosomal protein L37)
- RPS17 (ribosomal protein S17)
- TM9SF3 (transmembrane 9 superfamily member 3)
- UBE2V1 (ubiquitin conjugating enzyme E2 V1)
- ZNF350 (zinc finger protein 350)

Weak evidence from PAR-CLIP, PMID 21572407 (5):
RSRC1, TBL1XR1, TOMM20, VLDLR, ZNF84

Weak evidence from PAR-CLIP, PMID 22012620 (8):
NUFIP2 MRTFB ICMT ZNF24 SYNPO C18orf32 VCF1 PDE4C

Weak evidence from PAR-CLIP, PMID 23446348 (2):
- WBP2 (WW domain binding protein 2)
- TNK2 (tyrosine kinase non receptor 2)

Weak evidence from PAR-CLIP, PMID 23592263 (9):
PSAT1, ATP6V0B, HDGF, GNPNAT1, MTUS1, REL, UNC13A, PTGES2, L2HGDH

Weak evidence from PAR-CLIP, PMID 24398324 (1):
- EEF2 (eukaryotic translation elongation factor 2)

Weak evidence from PAR-CLIP, PMID 26701625 (3):
AFMID, REEP4, SMCR8

Weak evidence from PAR-CLIP, PMID 27292025 (6):
- C3orf52 (chromosome 3 open reading frame 52)
- NDUFS7 (NADH:ubiquinone oxidoreductase core subunit S7)
- PNPLA7 (patatin like domain 7, lysophospholipase)
- RPL41 (ribosomal protein L41)
- TMBIM6 (transmembrane BAX inhibitor motif containing 6)
- ZMIZ1 (zinc finger MIZ-type containing 1)
